SAE1: innate immunity interactions
Curated in InnateDB. Organism: Homo sapiens.

- Complex of 3 interactors (other modification; SUMO1 as enzyme target, SAE1 as enzyme, UBA2 as enzyme). enzymatic study, fibroblast, kidney, PMID 10187858
- Complex of 4 interactors (other modification; SUMO1 as enzyme target, SAE1 as enzyme, UBA2 as enzyme, UBE2E3 as enzyme). enzymatic study, fibroblast, kidney, PMID 10187858
- Complex of 4 interactors (sumoylation reaction; PELI1 as enzyme target, SAE1 as enzyme, UBA2 as enzyme, Sumo1 as enzyme). enzymatic study, PMID 21120624
- Complex of 5 interactors (other modification; SUMO1 as enzyme, SAE1 as enzyme, UBA2 as enzyme, UBE2E3 as enzyme, NFKBIA as enzyme target). sumoylation reaction, fibroblast, kidney, PMID 10187858
- Complex of 5 interactors (sumoylation; SUMO1 as enzyme, STAT1 as enzyme target, SAE1 as enzyme, UBA2 as enzyme, UBE2I as enzyme). sumoylation reaction, PMID 12764129
- Complex of 6 interactors (physical interaction; SUMO1 as enzyme, AR as enzyme target, SAE1 as enzyme, UBA2 as enzyme, UBE2I as enzyme, PIAS1 as enzyme). sumoylation reaction, PMID 12764129
- Complex of 6 interactors (physical interaction; SUMO1 as enzyme, AR as enzyme target, SAE1 as enzyme, UBA2 as enzyme, UBE2I as enzyme, PIAS2 as enzyme). sumoylation reaction, PMID 12764129
- Complex of 6 interactors (sumoylation; SUMO1 as enzyme, STAT1 as enzyme target, SAE1 as enzyme, UBA2 as enzyme, UBE2I as enzyme, PIAS2 as enzyme). sumoylation reaction, PMID 12764129
- SAE1 physically interacts with UBA2 (physical interaction). gst pull down, PMID 10187858; two hybrid, PMID 16189514; enzymatic study, PMID 10217437; pull down, PMID 10187858; x-ray crystallography, PMID 15660128; affinity chromatography technology, PMID 9920803; coimmunoprecipitation, PMID 15546615; molecular sieving, PMID 20164921; pull down, PMID 9920803